Pathway analysis using IPA based on the concentration of analytes in esophageal mucosal biopsy culture supernatants
Characterizing the inflammatory response in esophageal mucosal biopsies in children with eosinophilic esophagitis. Wael N Sayej, et al. Clin Transl Immunology. 2016 Jul;5(7):e88. PMC4973319, F5

Pathway analysis using IPA based on the concentration of analytes in esophageal mucosal biopsy culture supernatants. We input the log2 ratio and P value of the difference between means of 13 factors that were different between EoE-New/Active and Normal controls into IPA software. The figure demonstrated the vast and complex interaction of the cytokines identified and how these cytokines revolve around TNF-α.

Automatic matches of the figure's words to Homo sapiens gene names (unchecked): FICD, PDXP, ADA
